Network: Non-homologous end-joining
KEGG network element N01445, Homo sapiens
Type: Reference

Definition
TP53BP1+RIF1+PAXIP1 -> Ku == DNAPKC -> DNAPK+ARTEMIS -> DNAPK+POLX -> DNAPK+APLF == (LIG4+XRCC4+XLF,PAXX)

Steps
1) TP53BP1+RIF1+PAXIP1 activates Ku (XRCC6+XRCC5).
2) Ku forms a complex with DNAPKC (PRKDC).
3) DNAPKC leads to DNAPK+ARTEMIS (XRCC6+XRCC5+PRKDC+DCLRE1C).
4) DNAPK+ARTEMIS leads to DNAPK+POLX ((XRCC6+XRCC5+PRKDC)+(POLL, POLM, DNTT)).
5) DNAPK+POLX leads to DNAPK+APLF ((XRCC6+XRCC5+PRKDC)+APLF).
6) DNAPK+APLF forms a complex with (LIG4+XRCC4+XLF,PAXX) (LIG4+XRCC4+NHEJ1, PAXX).

Genes
- TP53BP1; tumor protein p53 binding protein 1 (GeneID 7158)
- RIF1; replication timing regulatory factor 1 (GeneID 55183)
- PAXIP1; PAX interacting protein 1 (GeneID 22976)
- XRCC6; X-ray repair cross complementing 6 (GeneID 2547)
- XRCC5; X-ray repair cross complementing 5 (GeneID 7520)
- PRKDC; protein kinase, DNA-activated, catalytic subunit (GeneID 5591)
- DCLRE1C; DNA cross-link repair 1C (GeneID 64421)
- POLL; DNA polymerase lambda (GeneID 27343)
- POLM; DNA polymerase mu (GeneID 27434)
- DNTT; DNA nucleotidylexotransferase (GeneID 1791)
- APLF; aprataxin and PNK-like factor (GeneID 200558)
- LIG4; DNA ligase 4 (GeneID 3981)
- XRCC4; X-ray repair cross complementing 4 (GeneID 7518)
- NHEJ1; non-homologous end joining factor 1 (GeneID 79840)
- PAXX; protein PAXX isoform 2 (GeneID 286257)

Network maps
- Double-strand break repair (nt06506)

Pathways
- Non-homologous end-joining (hsa03450)

References
- Yue X et al. DNA-PKcs: A Multi-Faceted Player in DNA Damage Response. Front Genet 11:607428 (2020) doi:10.3389/fgene.2020.607428
- Rahimian E et al. DNA repair pathways as guardians of the genome: Therapeutic potential and possible prognostic role in hematologic neoplasms. DNA Repair (Amst) 96:102951 (2020) doi:10.1016/j.dnarep.2020.102951
- De Gregoriis G et al. DNA repair genes PAXIP1 and TP53BP1 expression is associated with breast cancer prognosis. Cancer Biol Ther 18:439-449 (2017) doi:10.1080/15384047.2017.1323590
- Grundy GJ et al. APLF promotes the assembly and activity of non-homologous end joining protein complexes. EMBO J 32:112-25 (2013) doi:10.1038/emboj.2012.304
- Tang J et al. Role of Paralogue of XRCC4 and XLF in DNA Damage Repair and Cancer Development. Front Immunol 13:852453 (2022) doi:10.3389/fimmu.2022.852453
